Relations of Homo sapiens CDK7 in PhosphoSitePlus, through Pathway Commons

CDK7 changes the state of CDK2 [PMID 1396589, 7629134, 8443411, 9038181, 10085115, 10477583 and 59 more]; POLR2A [PMID 2944599, 8876179, 9407024, 9765293, 10364292, 10886368 and 109 more].
CDK7 controls phosphorylation of AR [PMID 15239671, 18511414, 21157430, 22275373, 23321516, 24719451 and 7 more]; CDK1 [PMID 1532335, 1833185, 7799941, 8441405, 10913154, 12663041 and 65 more]; CDK11B [PMID 15302935, 16327805, 16964243, 18220336, 18452278, 18669648 and 31 more]; CDK12 [PMID 17192257, 18452278, 18669648, 18691976, 19276368, 19369195 and 26 more]; CDK2 [PMID 1396589, 7629134, 8443411, 9038181, 10085115, 10477583 and 58 more]; CDK4 [PMID 7954814, 8139570, 14754892, 16782892, 19075005, 19237555 and 15 more]; CDK6 [PMID 7954814, 8139570, 16782892, 19075005, 19458076, 19487459 and 3 more]; CDK9 [PMID 16109377, 20097925, 21533037, 23658523, 26178009, 28250118 and 2 more]; E2F1 [PMID 10428966, 17050006, 18794805, 20447425, 20616879, 27903963 and 2 more]; ESR1 [PMID 7476978, 7491495, 8308015, 9528769, 10428798, 10949034 and 81 more]; HSPA5 [PMID 25814448, 36042349]; MCM2 [PMID 15210935, 15302935, 16083285, 16446360, 16864800, 16899510 and 105 more]; MED1 [PMID 12356758, 16314496, 18452278, 21983960, 23850489, 25481872 and 2 more]; NR5A1 [PMID 14596681, 15523052, 17901130, 19995909, 35592512]; OGFOD1 [PMID 34298635]; PCGF6 [PMID 12167161, 27251275]; POLR2A [PMID 10364292, 10886368, 10958691, 10995388, 11425311, 12721286 and 94 more]; POU5F1 [PMID 21296877, 31306665]; RARA [PMID 9230306, 11955452, 12054865, 15670742, 16275922, 16769902 and 7 more]; RARG [PMID 10748061, 12032135, 12110588, 28125680]; RB1 [PMID 1756735, 8626527, 9003781, 9315635, 10962560, 10969768 and 154 more]; SMAD1 [PMID 9335504, 17289590, 19914168]; SUPT5H [PMID 10757782, 16427012, 18847512, 23186163, 23749302, 24275569 and 3 more]; TP53 [PMID 1406679, 8327466, 9254608, 9315650, 9372954, 9467949 and 141 more]; XRN2 [PMID 18669648, 20686112, 21712546, 21983960, 22617229, 23186163 and 8 more].
CDK7 has its phosphorylation controlled by CDK1 [PMID 9832506, 11113184, 15530371, 17192257, 17494752, 18212344 and 46 more]; CDK2 [PMID 9832506, 11113184, 15530371, 17192257, 17494752, 18212344 and 46 more]; NEK6 [PMID 12023960, 17192257, 21712546, 22617229]; PRKCI [PMID 9832506, 11113184, 15530371, 17192257, 17494752, 18212344 and 44 more].